Pathway figure: Purinergic system implication in NLRP3 inflammasome activation
Paper: Purinergic System Signaling in Metainflammation-Associated Osteoarthritis. Paula Gratal, et al. Front Med (Lausanne). 2020;7:506. PMC7485330, F4

Caption: Purinergic system implication in NLRP3 inflammasome activation. DAMPS or PAMPs present in the microenvironment are recognized by TLR receptors, which in turn, upregulate pro-IL-1β and pro-IL-18 expression through NF-κB activity. BCP and CPPD crystals can be both recognized by TLRs and phagocytized by the cell. Impaired particle or crystal phagocytosis by phagosomes leads to cathepsin B release and mitochondrial dysfunction, which induce elevated ROS production and consequent NLRP3 activation. Additionally, frustrated phagocytosis can lead to massive ATP release through Pannexin-1, activatingP2X7 and causing ionic cytoplasmic imbalance. Excessive K+ efflux, especially through TWIK2, and Na+ and Ca2+ influx through P2X7 activates NLRP3 inflammasome. Activation of different P2Y by ATP or ADP increases intracellular Ca2+ concentration. Particles can also impede induction of purinergic AC-cAMP pathway allowing NLRP3 activity. A2AR activation by extracellular adenosine induces HIF-1α upregulation, which activates NLRP3. AC, adenylate cyclase; AK, adenosine kinase; BCP, basic calcium phosphate; CPPD, calcium pyrophosphate dehydrate; DAMP, danger-associated molecular patterns; ENT2, equilibrative nucleoside transporter 2; GSMD, gasdermin D; IP3, inositol 1,4,5-trisphosphate; NLRP3, NOD-like receptor pyrin domain containing 3; PAMP, pathogen-associated molecular patterns; PKA, protein kinase A; PLC, phospholipase C; ROS, reactive oxygen species; TLR, toll like receptor; TWIK2, two-pore domain weak inwardly rectifying K+ channel 2.
